Pathway: heme O biosynthesis
Organism: Escherichia coli O6:K15:H31 (strain 536 / UPEC)

Class: Porphyrin-containing compound metabolism

Sub-pathway: heme O from protoheme
Step 1 of 1: Protoheme IX farnesyltransferase, gene cyoE (ECP_0488), UniProt Q0TKL4, EC 2.5.1.141
  heme b + (2E,6E)-farnesyl diphosphate + H2O = Fe(II)-heme o + diphosphate [RHEA:28070]
  Location: Cell inner membrane; Multi-pass membrane protein
  Evidence for the pathway: by sequence model
